Agroclavine + NADPH + H+ + Oxygen <=> Elymoclavine + NADP+ + H2O
KEGG reaction R12827

## Equation
Agroclavine + NADPH + H+ + Oxygen <=> Elymoclavine + NADP+ + H2O

## Compounds
H2O (C00001, H2O)
NADPH (C00005, C21H30N7O17P3)
NADP+ (C00006, C21H29N7O17P3)
Oxygen (C00007, O2)
H+ (C00080, H)
Elymoclavine (C06068, C16H18N2O)
Agroclavine (C09023, C16H18N2)

## Substrate-product pairs
Elymoclavine / Agroclavine (RC00724)

## Pathways
Indole alkaloid biosynthesis (map00901)
Biosynthesis of secondary metabolites (map01110)

## Enzymes
(EC 1.14.13.-)

## Comment
P450 monooxygenase
